# GntR family transcriptional regulator, carbon starvation induced regulator
KEGG ortholog K15735
Symbol: csiR

## Functional classification
- KEGG Orthology (KO) > Brite Hierarchies > Protein families: genetic information processing > Transcription factors
- Transcription factors > Prokaryotic type > Helix-turn-helix > GntR family

## Genes in model organisms
- Escherichia coli K-12 MG1655: glaR

## Cross-references
- COG: COG1802

## References
- Metzner M et al. Multiple stress signal integration in the regulation of the complex sigma S-dependent csiD-ygaF-gabDTP operon in Escherichia coli. Mol Microbiol 51:799-811 (2004) PMID:14731280
